SynGO synapse annotation of CHRM2
GO-CAM causal activity model. Organism: Macaca mulatta.
Rationale: Paper shows immunohistological data support predominant presynaptic location of the mAChR-M2. Also indicates modest association in postsynaptic spines and dendrites. This work supports the wider view about predominant presynaptic signalling function of M2. Good evidence not unequivocal but best in the literature. 27/10/2017 Pim - Authors note that the stainig in the terminal is a bit shifted: "m2 immunoreactivity was localized predominantly in presynaptic axons (Figs. 1C and 3 C-H) and to a lesser extent postsynaptically in spines and small dendrites (Fig. 3 A and B).... A deceptive feature of the presynaptic labeling was that the immunoreaction product was commonly located in the axoplasm at some distance from presynaptic sites (Fig. 3 C-F).". Experimental description: Materials and methods: The results of this study are based on light and electron microscopy.....
Gene products: CHRM2

Annotated activities:
1. activity of CHRM2 [electron microscopy, immunodetection assay: PMID 8389473]
   occurs in: presynaptic active zone membrane (part of glutamatergic synapse (part of cerebral cortex)) [PMID 8389473]